Targets of DAL80
Saccharomyces cerevisiae S288C, Saccharomyces Genome Database

Regulator gene: YKR034W, Dal80p

Targets (12):
- MAK31 (YCR020C-A), Mak31p: microarray RNA expression level
- KNH1 (YDL049C), Knh1p: chromatin immunoprecipitation-chip
- YDR042C, uncharacterized protein: chromatin immunoprecipitation-chip
- ARO1 (YDR127W), pentafunctional protein ARO1p: chromatin immunoprecipitation-chip
- MSR1 (YHR091C), arginine--tRNA ligase MSR1: chromatin immunoprecipitation-chip
- SRL2 (YLR082C), Srl2p: chromatin immunoprecipitation-chip
- PET111 (YMR257C), Pet111p: chromatin immunoprecipitation-chip
- PUL4 (YNR063W), Pul4p: microarray RNA expression level
- NGL1 (YOL042W), RNA exonuclease: chromatin immunoprecipitation-chip
- NTG2 (YOL043C), bifunctional N-glycosylase/AP lyase NTG2: chromatin immunoprecipitation-chip
- CMR2 (YOR093C), Cmr2p: chromatin immunoprecipitation-chip
- ARF3 (YOR094W), Arf family GTPase ARF3: chromatin immunoprecipitation-chip
